Ligand: BAY2413555
Type: synthetic organic

Targets:
M2 receptor [CHRM2] (allosteric modulator, positive; pEC50 8.7; human; PMID 39463278)
M2 receptor [CHRM2] (allosteric modulator, positive; pKd 7.8; human; PMID 39463278)